Automatic matches of the figure's words to Homo sapiens gene names (unchecked): TF, HJV, HFE, SMAD5, SMAD1, SMAD4

Caption: Sensing of transferrin-bound iron and regulation of hepcidin expression in hepatocytes. The iron-sensing process involves binding of transferrin-bound iron to TfR1 causing a dissociation of Hfe from the Hfe/TfR1 partnership, relocation of Hfe to TfR2 and presumably the formation of a large membrane-bound complex composed of Hfe/TfR2/Hjv and BMPRII and I. This hepatocyte-membrane complex activates transduction cascade involving the phosphorylation of the Smad1/5/8 and subsequent binding of common Smad4 protein to form a transcriptional complex which directly activates hepcidin transcription. The Bmp/Smad signaling is the central pathway for the regulation of hepcidin transcription. Lack of Hfe and other components of the membrane-bound complex severely impair the phosphorylation of Smad1/5/8 and consequently the transcription of hepcidin. Combined deficiency of Hfe and TfR2 results in decreased Erk/Mapk signaling activity in the liver, implicating that additional or parallel signaling pathway to Bmp/Smad may be involved in the control of hepatic hepcidin transcription.
Paper: Molecular basis of HFE-hemochromatosis. Maja Vujić. Front Pharmacol. 2014;5:42. PMC3949417, F1
Pathway figure: Sensing of transferrin-bound iron and regulation of hepcidin expression in hepatocytes
